Organism: Akkermansia muciniphila (strain ATCC BAA-835 / DSM 22959 / JCM 33894 / BCRC 81048 / CCUG 64013 / CIP 107961 / Muc)

Sub-pathway: 1,4-dihydroxy-2-naphthoate from chorismate
Step 2 of 7: 2-succinyl-5-enolpyruvyl-6-hydroxy-3-cyclohexene-1-carboxylate synthase, gene menD (Amuc_2104), UniProt B2UPN5, EC 2.2.1.9
  isochorismate + 2-oxoglutarate + H(+) = 5-enolpyruvoyl-6-hydroxy-2-succinyl-cyclohex-3-ene-1-carboxylate + CO2 [RHEA:25593]
  Cofactors: Mg(2+), Mn(2+), thiamine diphosphate
  Evidence for the pathway: by sequence model

Pathway: 1,4-dihydroxy-2-naphthoate biosynthesis (quinol/quinone metabolism) in Akkermansia muciniphila (strain ATCC BAA-835 / DSM 22959 / JCM 33894 / BCRC 81048 / CCUG 64013 / CIP 107961 / Muc).
